UDP-fucose (cpd22711) in ModelSEED biochemistry

formula C15H22N2O16P2, charge -2, mass 550.0; SMILES C[C@H]1O[C@H](OP(=O)([O-])OP(=O)([O-])OC[C@H]2O[C@@H](n3ccc(=O)[nH]c3=O)[C@H](O)[C@@H]2O)[C@H](O)C(O)[C@H]1O; InChIKey DRDCJEIZVLVWNC-GDPWQPDUSA-L

MetaCyc CPD-10542

Formed in:
- UTP + H+ + L-Fuculose1-phosphate <=> PPi + UDP-fucose (rxn35667, EC 2.7.7.64)
Consumed in:
- Cerberigenin + UDP-fucose <=> UDP + H+ + digiproside (rxn25862)
- Cerberigenin + UDP-fucose <=> UDP + H+ + digitoxigenin 3-O-beta-D-quinovoside (rxn25865)